# Heterotrimeric G protein complex (GNAS-L, GNB2, GNG2)

Organism: Homo sapiens
Source: CORUM
Cell line: Sf9 cells
Purification: coimmunoprecipitation
Reference: PMID 25733868

GNAS is alternatively spliced, the variant in this complex is GNAS-L.

Subunits (3):
- GNAS (GNAS complex locus): Guanine nucleotide-binding protein G(s) subunit alpha isoforms short
- GNB2 (G protein subunit beta 2): Guanine nucleotide-binding protein G(I)/G(S)/G(T) subunit beta-2
- GNG2 (G protein subunit gamma 2): Guanine nucleotide-binding protein G(I)/G(S)/G(O) subunit gamma-2

Synonyms: GNAS-L-GNB2-GNG2 complex; G protein alpha-beta-gamma trimer; G-protein alpha(s)-L-beta2-gamma2 complex
Functions: heterotrimeric G-protein complex; signal transduction; regulation of G protein-coupled receptor signaling pathway
